teneurin
Organism: Homo sapiens
Source: Almen2009, functional category of intercellular communication
Parent category: receptor

Members (2):
- TENM2, TENM4